Causal activity model. Organism: Homo sapiens.

1. cytokine activity, enabled by IL36A [PMID 14734551]
   input: IL36R [PMID 14734551]
   occurs in: extracellular region [PMID 14734551]
   part of: cytokine-mediated signaling pathway [PMID 14734551]
   directly positively regulates (+) step 2 (IL36R cytokine receptor activity) [PMID 14734551]

2. cytokine receptor activity, enabled by IL36R [PMID 14734551]
   input: IL1RAP [PMID 14734551]
   occurs in: plasma membrane [PMID 14734551]
   part of: cytokine-mediated signaling pathway [PMID 14734551]
   directly positively regulates (+) step 3 (IL1RAP coreceptor activity) [PMID 29180446]

3. coreceptor activity, enabled by IL1RAP [PMID 29180446]
   input: MYD88 [PMID 14734551]
   occurs in: plasma membrane [PMID 14734551]
   part of: cytokine-mediated signaling pathway [PMID 14734551]
   directly positively regulates (+) step 4 (MYD88 signaling adaptor activity) [PMID 14734551]

4. signaling adaptor activity, enabled by MYD88 [PMID 14734551]
   input: IRAK4 [PMID 14734551]
   occurs in: cytosol [PMID 14734551]
   part of: canonical NF-kappaB signal transduction (part of cytokine-mediated signaling pathway) [PMID 14734551]
   directly positively regulates (+) step 5 (IRAK4 protein serine/threonine kinase activity) [PMID 14734551]

5. protein serine/threonine kinase activity, enabled by IRAK4 [PMID 14734551]
   occurs in: cytosol [PMID 14734551]
   part of: canonical NF-kappaB signal transduction (part of cytokine-mediated signaling pathway) [PMID 14734551]
   indirectly positively regulates (+) step 7 (RELA DNA-binding transcription factor activity, RNA polymerase II-specific) [PMID 14734551]; step 6 (MAPK14 MAP kinase activity) [PMID 14734551]

6. MAP kinase activity, enabled by MAPK14 [PMID 14734551]
   occurs in: cytosol [PMID 14734551]
   part of: cytokine-mediated signaling pathway [PMID 14734551]

7. DNA-binding transcription factor activity, RNA polymerase II-specific, enabled by RELA [PMID 14734551]
   occurs in: nucleus [PMID 14734551]
   part of: positive regulation of cytokine production (part of cytokine-mediated signaling pathway) [PMID 14734551]

Gene products: IL1RAP, IL36A, IL36R, IRAK4, MAPK14, MYD88, RELA

Model: Interleukin-36 alpha (IL36A) receptor signaling via IL1RL2-IL1RAP (Human)
Created with GO AI HUB.